Pathway figure: Cyclic nucleotide phosphodiesterases family implications and therapeutic targets in cardiovascular diseases
Paper: The Endocrine Function of the Heart: Physiology and Involvements of Natriuretic Peptides and Cyclic Nucleotide Phosphodiesterases in Heart Failure. Claire Lugnier, et al. J Clin Med. 2019 Oct;8(10):1746. PMC6832599, F3
Candidate Homo sapiens genes, from OCR of the figure and alias matching: CAMP

Caption: Cyclic nucleotide phosphodiesterases family implications and therapeutic targets in cardiovascular diseases. Cardiovascular diseases alter specific PDE(s) either by increasing or decreasing PDE activity in a compartmentalized manner in conjunction with receptor responses. Not only might the cGMP pathway be impacted by natriuretic peptides, but also the cAMP pathway. Since PDE2 and PDE3, which are oppositely modulated by cGMP level, are both present in cardiomyocytes, dependently of their relative activities, they might also participate in the regulation of cardiac cGMP (see ). In that way, the alterations in natriuretic peptides might impact not only cGMP signaling, but also cAMP signaling. Thus, by overcoming specific characterized PDE alterations, it should be possible to restore a physiologic status by conceiving new PDE modulators, notably PDE inhibitors (PDEi). 5′ AMP, 5′ adenosine monophosphate; cAMP, adenosine 3′,5′-cyclic monophosphate; ANP, atrial natriuretic peptide; ATP, adenosine triphosphate; BNP, brain natriuretic peptide; 5′ GMP, 5′ guanosine monophosphate; cGMP, guanosine 3′,5′-cyclic monophosphate; GTP, guanosine triphosphate; PDE, cyclic nucleotide phosphodiesterase; PDEi, PDE inhibitors; PKA, protein kinase A; PKG, protein kinase G; SMC, smooth muscle cell.
